Pathway figure: Dibenzazepine-Loaded Nanoparticles Induce Local Browning of White Adipose Tissue to Counteract Obesity.
Paper: Dibenzazepine-Loaded Nanoparticles Induce Local Browning of White Adipose Tissue to Counteract Obesity. Chunhui Jiang, et al. Mol Ther. 2017 Jul 5;25(7):1718-1729. PMC5498918, F1
Candidate Homo sapiens genes, from OCR of the figure and alias matching: UCP1, HES1, HEYL, HEY1, PRDM16

Caption: Schematic Illustration of DBZ-Releasing NPs for Intracellular Induction of Browning through Inhibition of Notch Signaling after Local Injection into Inguinal WATActivation of Notch signaling involves binding of Dll or Jag family ligands to Notch receptors (Notch1–Notch4), the release of Notch intracellular domain (NICD) via γ-secretase-mediated proteolytic cleavage, and translocation of NICD to the nucleus where it binds Rbpj transcriptional complex and activates the transcription of Hairy/enhancer-of-split (Hes) and Hes-related with YRPW motif protein (Hey) family genes. Hes1 directly binds to the promoter regions of Prdm16 and Ppargc1a to inhibit the transcription of these two master regulators of mitochondrial biogenesis and beige adipogenesis. As the proteolytic cleavage of NICD is necessary for Notch signaling to occur, pharmacological blockage of this cleavage using NP-based intracellular DBZ delivery provides an effective pathway to inhibit Notch signaling transduction and promote browning. Once taken up by the adipocytes, the NPs release DBZ to locally inhibit Notch signaling over an extended period.
